The Nicotinic Acetylcholine Receptor-targeting Alpha-Conotoxin (A-Conotoxin) Family (TC 8.B.32)
============================================================

Transporter Classification Database family. Class 8: Accessory Factors Involved in Transport; subclass 8.B: Ribosomally synthesized protein/peptide toxins/agonists that target channels and carriers. Superfamily: Conotoxin Superfamily.

The Nicotinic Acetylcholine Receptor-targeting Alpha-Conotoxin (A-Conotoxin) Family α-Conotoxins bind to neuronal and muscular nicotinic acetylcholine receptors (nAChR) and inhibit them. These toxins block neuronal mammalian nAChRs (alpha-6/alpha-3-beta-2-beta-3 (0.39 nM) > alpha-3-beta-2 > alpha-3-beta-4 = alpha-4-beta-2) (Cartier et al. 1996; Kuryatov et al. 2000; McIntosh et al. 2004; Shiembob et al. 2006). In addition, specific members of the family bind to and influence the activities of GABAB GPCRs, K+ channels, and neuronal VGSCs (Robinson and Norton 2014).